Isoniazid
Bos taurus, Comparative Toxicogenomics Database, MeSH D007538

Interactions in context:
- [Isoniazid analog binds to Cobalt] which binds to ALB protein (PMID 22354161)
